EC 5.3.3.7, aconitate Delta-isomerase (SABIO-RK enzyme)
Other names: aconitate Delta2-Delta3-isomerase; aconitate isomerase
Class: Isomerases > Intramolecular oxidoreductases > Transposing C=C Bonds

Reactions measured:
- trans-Aconitate <-> cis-Aconitate